EC 2.5.1.78: 6,7-dimethyl-8-ribityllumazine synthase (BRENDA) (part 2 of 5)
Reaction: 1-deoxy-L-glycero-tetrulose 4-phosphate + 5-amino-6-(D-ribitylamino)uracil = 6,7-dimethyl-8-(D-ribityl)lumazine + 2 H2O + phosphate

Koch, M.; Breithaupt, C.; Gerhardt, S.; Haase, I.; Weber, S.; Cushman, M.; Huber, R.; Bacher, A.; Fischer, M. Structural basis of charge transfer complex formation by riboflavin bound to 6,7-dimethyl-8-ribityllumazine synthase (2004), Eur. J. Biochem., 271, 3208-3214.
Organisms: Schizosaccharomyces pombe
Natural substrates and products: 5-amino-6-(1-D-ribitylamino)pyrimidine-2,4(1H,3H)-dione + (S)-2-hydroxy-3-oxobutyl dihydrogen phosphate -> 6,7-dimethyl-8-(1-D-ribityl)lumazine + phosphate + 2 H2O
Inhibitors (-): 5-nitro-6-(D-ribitylamino)-2,4(1H,3H)-pyrimidinedione; 5-nitroso-6-(D-ribitylamino)-2,4(1H,3H)-pyrimidinedione; 6-carboxyethyl-7-oxo-8-ribityllumazine
Variants: W27Y (whereas the indole system of W27 forms a coplanar pi-complex with riboflavin, the corresponding phenyl ring in the W27Y mutant establishes only peripheral contact with the heterocyclic ring system of the bound riboflavin)
Crystal structure: crystals are grown at 18°C by the sitting drop vapor diffusion method. The W27Y mutant protein in complex with riboflavin, the substrate analogue 5-nitroso-6-ribitylamino-2,4(1H,3H)-pyrimidinedione, and the product analogue 6-carboxyethyl-7-oxo-8-ribityllumazine, are determined by X-ray crystallography at resolutions of 2.72.8 A
Names used: 6,7-dimethyl-8-ribityllumazine synthase

Morgunova, E.; Illarionov, B.; Sambaiah, T.; Haase, I.; Bacher, A.; Cushman, M.; Fischer, M.; Ladenstein, R. Structural and thermodynamic insights into the binding mode of five novel inhibitors of lumazine synthase from Mycobacterium tuberculosis (2006), FEBS J., 273, 4790-4804.
Organisms: Mycobacterium tuberculosis
Inhibitors (-): 1,3,7-trihydro-9-D-ribityl-2,4,8-purinetrione (association constants and thermodynamic parameters of binding); 4-(6-chloro-2,4-dioxo-1,2,3,4-tetrahydropyrimidine-5-yl)butyl 1-phosphate (association constants and thermodynamic parameters of binding); 5-(1,3,7-trihydro-9-d-ribityl-2,4,8-purinetrione-7-yl)1,1-difluoropentane-1-phosphate (association constants and thermodynamic parameters of binding); 5-(1,3,7-trihydro-9-D-ribityl-2,4,8-purinetrione-7-yl)pentane1-phosphate (association constants and thermodynamic parameters of binding); 6-(1,3,7-trihydro-9-d-ribityl-2,4,8-purinetrione-7-yl)hexane 1-phosphate (association constants and thermodynamic parameters of binding)
Crystal structure: crystals are obtained in sitting drops by the vapour diffusion technique with the macroseeding procedure

Zylberman, V.; Klinke, S.; Haase, I.; Bacher, A.; Fischer, M.; Goldbaum, F.A. Evolution of vitamin B2 biosynthesis: 6,7-dimethyl-8-ribityllumazine synthases of Brucella (2006), J. Bacteriol., 188, 6135-6142.
Organisms: Brucella sp.
Natural substrates and products: 5-amino-6-(1-D-ribitylamino)pyrimidine-2,4(1H,3H)-dione + (S)-2-hydroxy-3-oxobutyl dihydrogen phosphate -> 6,7-dimethyl-8-(1-D-ribityl)lumazine + phosphate + 2 H2O (penultimate step in the biosynthesis of riboflavin. The type II lumazine synthase is an immunodominant antigen of Brucella abortus)
Substrates and products: 5-amino-6-(1-D-ribitylamino)pyrimidine-2,4(1H,3H)-dione + (S)-2-hydroxy-3-oxobutyl dihydrogen phosphate -> 6,7-dimethyl-8-(1-D-ribityl)lumazine + phosphate + 2 H2O
KM: 0.09 mM for 5-amino-6-ribitylamino-2,4(1H,3H)-pyrimidinedione; 0.125 mM for L-3,4-dihydroxybutan-2-one 4-phosphate
Specific activity: 0.018 µmol/min/mg
Subunits: pentamer (5 * 17599, calculated from sequence)
Molecular weight: 17599 Da (5 * 17599, calculated from sequence); 88000 Da (sedimentation equilibrium experiments)
Names used: ribH1; RibH1 protein; type I lumazine synthase

Garcia-Ramirez, J.J.; Santos, M.A.; Revuelta, J.L. The Saccharomyces cerevisiae RIB4 gene codes for 6,7-dimethyl-8-ribityllumazine synthase involved in riboflavin biosynthesis. Molecular characterization of the gene and purification of the encoded protein (1995), J. Biol. Chem., 270, 23801-23807.
Organisms: Saccharomyces cerevisiae
Protein: RIB4 (P50861)
Natural substrates and products: 5-amino-6-(1-D-ribitylamino)pyrimidine-2,4(1H,3H)-dione + (S)-2-hydroxy-3-oxobutyl dihydrogen phosphate -> 6,7-dimethyl-8-(1-D-ribityl)lumazine + phosphate + 2 H2O (the enzyme is involved in biosynthesis of riboflavin. Gene disruption of the chromosomal copy of RIB4 leads to riboflavin auxotrophy and loss of enzyme activity)
Substrates and products: 5-amino-6-(1-D-ribitylamino)pyrimidine-2,4(1H,3H)-dione + (S)-2-hydroxy-3-oxobutyl dihydrogen phosphate -> 6,7-dimethyl-8-(1-D-ribityl)lumazine + phosphate + 2 H2O
Subunits: pentamer (5 * 18600, calculated from sequence)
Molecular weight: 18600 Da (5 * 18600, calculated from sequence)
pH optimum: 7.5 (assay at)
Purification: overexpression of the RIB4 coding sequence in yeast cells under the control of the strong TEF1 promoter allowed ready purification of 6,7-dimethyl-8-ribityllumazine synthase to apparent homogeneity by a simple procedure
Names used: 6,7-dimethyl-8-ribityllumazine synthase; RIB4

Mörtl, S.; Fischer, M.; Richter, G.; Tack, J.; Weinkauf, S.; Bacher, A. Biosynthesis of riboflavin. Lumazine synthase of Escherichia coli (1996), J. Biol. Chem., 271, 33201-33207.
Organisms: Escherichia coli, Saccharomyces cerevisiae
Natural substrates and products: 5-amino-6-(1-D-ribitylamino)pyrimidine-2,4(1H,3H)-dione + (S)-2-hydroxy-3-oxobutyl dihydrogen phosphate -> 6,7-dimethyl-8-(1-D-ribityl)lumazine + phosphate + 2 H2O (the enzyme is involved in riboflavin biosynthesis) [Escherichia coli, Saccharomyces cerevisiae]
Substrates and products: 5-amino-6-(1-D-ribitylamino)pyrimidine-2,4(1H,3H)-dione + (S)-2-hydroxy-3-oxobutyl dihydrogen phosphate -> 6,7-dimethyl-8-(1-D-ribityl)lumazine + phosphate + 2 H2O [Escherichia coli, Saccharomyces cerevisiae]
KM: 0.004 mM for 5-amino-6-ribitylamino-2,4(1H,3H)-pyrimidinedione [Saccharomyces cerevisiae]; 0.0042 mM for 5-amino-6-ribitylamino-2,4(1H,3H)-pyrimidinedione [Escherichia coli]; 0.062 mM for L-3,4-dihydroxybutan-2-one 4-phosphate [Escherichia coli]; 0.09 mM for L-3,4-dihydroxybutan-2-one 4-phosphate [Saccharomyces cerevisiae]
Specific activity: 11.8 µmol/min/mg [Escherichia coli]; 15.4 µmol/min/mg [Saccharomyces cerevisiae]
Subunits: 60-mer (60 * 16156, calculated from sequence) [Escherichia coli]; pentamer (5 * 18598, calculated from sequence) [Saccharomyces cerevisiae]
Molecular weight: the protein is an icosahedral capsid of 60 subunits with a mass of about 1 MDa as shown by hydrodynamic studies and by electron microscopy. The lumazine synthase of Escherichia coli is not physically associated with another enzyme of the riboflavin pathway, and the core of the icosahedral capsid is empty [Escherichia coli]; 16156 Da (60 * 16156, calculated from sequence) [Escherichia coli]; 18598 Da (5 * 18598, calculated from sequence) [Saccharomyces cerevisiae]; 90000 Da (sedimentation equilibrium analysis) [Saccharomyces cerevisiae]; 977000 Da (sedimentation equilibrium analysis) [Escherichia coli]
Purification: recombinant [Escherichia coli, Saccharomyces cerevisiae]
Names used: ribE [Escherichia coli]

Jordan, D.B.; Bacot, K.O.; Carlson, T.J.; Kessel, M.; Viitanen, P.V. Plant riboflavin biosynthesis. Cloning, chloroplast localization, expression, purification, and partial characterization of spinach lumazine synthase (1999), J. Biol. Chem., 274, 22114-22121.
Organisms: Arabidopsis thaliana, Nicotiana tabacum, Spinacia oleracea
Natural substrates and products: 5-amino-6-(1-D-ribitylamino)pyrimidine-2,4(1H,3H)-dione + (S)-2-hydroxy-3-oxobutyl dihydrogen phosphate -> 6,7-dimethyl-8-(1-D-ribityl)lumazine + phosphate + 2 H2O (lumazine synthase catalyzes the penultimate step of riboflavin biosynthesis) [Spinacia oleracea, Nicotiana tabacum]; 5-amino-6-(1-D-ribitylamino)pyrimidine-2,4(1H,3H)-dione + (S)-2-hydroxy-3-oxobutyl dihydrogen phosphate -> 6,7-dimethyl-8-(1-D-ribityl)lumazine + phosphate + 2 H2O (penultimate step of riboflavin biosynthesis) [Arabidopsis thaliana]
Substrates and products: 5-amino-6-(1-D-ribitylamino)pyrimidine-2,4(1H,3H)-dione + (S)-2-hydroxy-3-oxobutyl dihydrogen phosphate -> 6,7-dimethyl-8-(1-D-ribityl)lumazine + phosphate + 2 H2O [Spinacia oleracea, Nicotiana tabacum, Arabidopsis thaliana]
KM: 0.02 mM for 5-amino-6-ribitylamino-2,4(1H,3H)-pyrimidinedione [Spinacia oleracea]; 0.026 mM for L-3,4-dihydroxybutan-2-one 4-phosphate [Spinacia oleracea]
Specific activity: 16.5 µmol/min/mg [Spinacia oleracea]
Localisation: chloroplast (constitutes less than 0.02% of the total chloroplast protein. The enzyme is exclusivelylocated in the chloroplast stroma) [Spinacia oleracea]
Post-translational modification: proteolytic modification (plant lumazine synthase is synthesized in the cytosol as a larger molecular weight precursor protein, which is post-translationally imported into chloroplasts where it is proteolytically cleaved to its mature size) [Spinacia oleracea, Nicotiana tabacum, Arabidopsis thaliana]
Subunits: 60-mer (60 * 15500, subunit of mature enzyme, SDS-PAGE) [Spinacia oleracea]; 60-mer (60 * 16534, subunit of mature enzyme, calculated from sequence) [Spinacia oleracea]; 60-mer (60 * 16536, subunit of mature enzyme, electrospray ionization mass spectrometry) [Spinacia oleracea]
Molecular weight: 15500 Da (60 * 15500, subunit of mature enzyme, SDS-PAGE) [Spinacia oleracea]; 16534 Da (60 * 16534, subunit of mature enzyme, calculated from sequence) [Spinacia oleracea]; 16536 Da (60 * 16536, subunit of mature enzyme, electrospray ionization mass spectrometry) [Spinacia oleracea]; 850000 Da (gel filtration) [Spinacia oleracea]; 973000-991000 Da (sedimentaion equilibrium studies) [Spinacia oleracea]
Cloning: expression in Escherichia coli [Spinacia oleracea, Nicotiana tabacum, Arabidopsis thaliana]
Names used: lumazine synthase [Spinacia oleracea, Nicotiana tabacum, Arabidopsis thaliana]

Haase, I.; Fischer, M.; Bacher, A.; Schramek, N. Temperature-dependent presteady state kinetics of lumazine synthase from the hyperthermophilic eubacterium Aquifex aeolicus (2003), J. Biol. Chem., 278, 37909-37915.
Organisms: Aquifex aeolicus
Natural substrates and products: 5-amino-6-ribitylamino-2,4(1H,3H)-pyrimidinedione + L-3,4-dihydroxybutan-2-one 4-phosphate -> 6,7-dimethyl-8-(1-D-ribityl)lumazine + 2 H2O + phosphate
Substrates and products: 5-amino-6-ribitylamino-2,4(1H,3H)-pyrimidinedione + L-3,4-dihydroxybutan-2-one 4-phosphate -> 6,7-dimethyl-8-(1-D-ribityl)lumazine + 2 H2O + phosphate (an early optical transient absorbing around 330 nm is interpreted as a Schiff base intermediate obtained by reaction of the position 5 amino group of the heterocyclic substrate with the carbonyl group of 3,4-dihydroxy-2-butanone 4-phosphate. A second transient with an absorption maximum at 445 nm represents an intermediate resulting from the elimination of phosphate from the Schiff base. The rate-determining step is the subsequent formation of the 7-exomethylene type anion of 6,7-dimethyl-8-ribityllumazine)
Names used: 6,7-dimethyl-8-ribityllumazine synthase

Zylberman, V.; Craig, P.O.; Klinkem, S.; Braden, B.C.; Cauerhff, A.; Goldbaum, F.A. High order quaternary arrangement confers increased structural stability to Brucella sp. lumazine synthase (2003), J. Biol. Chem., 279, 8093-8101.
Organisms: Brucella sp.
Natural substrates and products: 5-amino-6-(1-D-ribitylamino)pyrimidine-2,4(1H,3H)-dione + (S)-2-hydroxy-3-oxobutyl dihydrogen phosphate -> 6,7-dimethyl-8-(1-D-ribityl)lumazine + phosphate + 2 H2O (penultimate step of riboflavin biosynthesis)
Subunits: decamer (10 * 18000, it is demonstrated by means of solution light scattering and X-ray structural analyses that the enzyme assembles as a very stable dimer of pentamers. A mechanism for dissociation/unfolding of this macromolecular assembly is postulated)
Molecular weight: 18000 Da (10 * 18000, it is demonstrated by means of solution light scattering and X-ray structural analyses that the enzyme assembles as a very stable dimer of pentamers. A mechanism for dissociation/unfolding of this macromolecular assembly is postulated)
Thermal stability: 20 °C (the higher molecular order of the decameric enzyme increases its stability at 20°C compared with pentameric lumazine synthases); 88 °C (melting temperature. The loss of secondary structure is not recovered after slow cooling of the samples, indicating that an irreversible unfolding takes place under these conditions)
Organic solvents: guanidine-HCl (produces a cooperative and reversible change in the tertiary structure reflected by a decrease in tryptophan fluorescence emission. In addition, guanidine-HCl incubation produces a complete loss of secondary structure of BLS as monitored by CD spectra); urea (8 M, the absence of structural changes indicates that the quaternary arrangement of the enzyme is very stable)
Cloning: expression in Escherichia coli
Names used: BLS

Morgunova, E.; Saller, S.; Haase, I.; Cushman, M.; Bacher, A.; Fischer, M.; Ladenstein, R. Lumazine synthase from Candida albicans as an anti-fungal target enzyme: structural and biochemical basis for drug design (2007), J. Biol. Chem., 282, 17231-17241.
Organisms: Candida albicans
Natural substrates and products: 5-amino-6-(1-D-ribitylamino)pyrimidine-2,4(1H,3H)-dione + (S)-2-hydroxy-3-oxobutyl dihydrogen phosphate -> 6,7-dimethyl-8-(1-D-ribityl)lumazine + phosphate + 2 H2O (the enzyme is involved in riboflavin biosynthesis in many plants and microorganisms)
Substrates and products: 5-amino-6-(1-D-ribitylamino)pyrimidine-2,4(1H,3H)-dione + (S)-2-hydroxy-3-oxobutyl dihydrogen phosphate -> 6,7-dimethyl-8-(1-D-ribityl)lumazine + phosphate + 2 H2O
Inhibitors (-): 1,3,7-trihydro-9-D-ribityl-2,4,8-purinetrione (association constants and thermodynamic parameters of binding of different inhibitors to lumazine synthase); 3-(1,3-dihydro-9-D-ribityl-2,4,8-purinetrione-7-yl)propane 1-phosphate (association constants and thermodynamic parameters of binding of different inhibitors to lumazine synthase); 4-(6,7(5H,8H)-dioxo-8-D-ribityllumazine-5-yl)butane 1-phosphate (association constants and thermodynamic parameters of binding of different inhibitors to lumazine synthase); 4-(6-chloro-2,4-dioxo-1,2,3,4-tetrahydropyrimidine-5-yl)-butyl phosphate (association constants and thermodynamic parameters of binding of different inhibitors to lumazine synthase)
Specific activity: 0.166 µmol/min/mg
Crystal structure: crystallized in sitting drops by vapor diffusion. The crystal structure of lumazine synthase from Candida albicans is solved by molecular replacement and refined at 2.5 A resolution. The results of crystallographic investigations and sedimentation equilibrium experiments clearly indicate the presence of pentameric assemblies of the enzyme either in crystals or in solution
Cloning: expression in Escherichia coli
Application: medicine (the fact that the enzymes of the riboflavin biosynthesis pathway are not present in the human or animal host makes them potential targets for anti-infective agents)

Goldbaum, F.A.; Velikovsky, C.A.; Baldi, P.C.; Mörtl, S.; Bacher, A.; Fossati, C.A. The 18-kDa cytoplasmic protein of Brucella species - an antigen useful for diagnosis - is a lumazine synthase (1999), J. Med. Microbiol., 48, 833-839.
Organisms: Brucella sp.
Protein: ribH2 (P61711)
Substrates and products: 5-amino-6-(1-D-ribitylamino)pyrimidine-2,4(1H,3H)-dione + (S)-2-hydroxy-3-oxobutyl dihydrogen phosphate -> 6,7-dimethyl-8-(1-D-ribityl)lumazine + phosphate + 2 H2O
Localisation: cytoplasm
Subunits: x * 18000, SDS-PAGE; Brucella spp. lumazine synthase arranges in icosahedric capsids similar to those formed by the lumazine synthases of other bacteria
Molecular weight: 18000 Da (x * 18000, SDS-PAGE); 90000 Da (gel filtration)
pH optimum: 7 (assay at)
Temperature optimum: 37 °C (assay at)
Cloning: expression in Escherichia coli. The recombinant protein is soluble only under reducing conditions, but alkylation with iodoacetamide renders it soluble in non-reducing media
Application: medicine (this protein constitutes an interesting candidate for serological diagnosis and for the design of specific chemotherapeutic agents, and its polymeric characteristics could provide the basis for the development of an acellular vaccine)

Ritsert, K.; Huber, R.; Turk, D.; Ladenstein, R.; Schmidt-Bäse, K.; Bacher, A. Studies on the lumazine synthase/riboflavin synthase complex of Bacillus subtilis: crystal structure analysis of reconstituted, icosahedral beta-subunit capsids with bound substrate analogue inhibitor at 2.4 A resolution (1995), J. Mol. Biol., 253, 151-167.
Organisms: Bacillus subtilis
Substrates and products: 5-amino-6-(1-D-ribitylamino)pyrimidine-2,4(1H,3H)-dione + (S)-2-hydroxy-3-oxobutyl dihydrogen phosphate -> 6,7-dimethyl-8-(1-D-ribityl)lumazine + phosphate + 2 H2O (penultimate step of riboflavin biosynthesis)
Inhibitors (-): 5-nitro-6-(D-ribitylamino)-2,4(1H,3H)-pyrimidinedione
Subunits: the bifunctional lumazine synthase/riboflavin synthase (EC 2.5.1.9) complex is composed of 3 alpha (riboflavin synthase) subunits and 60 beta (lumazine synthase) subunits and has a relative mass of 1 MDa. The 60 beta subunits are arranged in an icosahedral capsid enclosing the alpha trimer in the central core. Hollow, icosahedral capsids consisting of 60 beta subunits can be obtained by inhibitor-driven renaturation of isolated beta subunits. They catalyse the formation of 6,7-dimethyl-8-ribityllumazine at the same rate as the native alpha3beta60 complex and can be crystallised in two different hexagonal and one monoclinic form
Crystal structure: crystal structure analysis of reconstituted, icosahedral beta-subunit capsids with bound substrate analogue inhibitor (5-nitro-6-(D-ribitylamino)-2,4(1H,3H)-pyrimidinedione) at 2.4 A resolution
Names used: lumazine synthase/riboflavin synthase complex (bifunctional enzyme complex)

Braden, B.C.; Velikovsky, C.A.; Cauerhff, A.A.; Polikarpov, I.; Goldbaum, F.A. Divergence in macromolecular assembly: X-ray crystallographic structure analysis of lumazine synthase from Brucella abortus (2000), J. Mol. Biol., 297, 1031-1036.
Organisms: Brucella abortus
Protein: ribH2 (P61711)
Natural substrates and products: 5-amino-6-(1-D-ribitylamino)pyrimidine-2,4(1H,3H)-dione + (S)-2-hydroxy-3-oxobutyl dihydrogen phosphate -> 6,7-dimethyl-8-(1-D-ribityl)lumazine + phosphate + 2 H2O
Subunits: pentamer
Crystal structure: three-dimensional X-ray crystal structure of the enzyme solved and refined at 2.7 A resolution to a final R-value of 0.18. Structures of the enzyme from Bacillus subtilis and Bruvella abortus are compared

Meining, W.; Mörtl, S.; Fischer, M.; Cushman, M.; Bacher, A.; Ladenstein, R. The atomic structure of pentameric lumazine synthase from Saccharomyces cerevisiae at 1.85 A resolution reveals the binding mode of a phosphonate intermediate analogue (2000), J. Mol. Biol., 299, 181-197.
Organisms: Saccharomyces cerevisiae
Subunits: pentamer
Crystal structure: sitting-drop vapour-diffusion method. Crystals of the recombinant enzyme with a size of up to 1.6 mm are obtained. The space group is P4(1)2(1)2 with lattice dimensions 82.9 A x 82.9 A x 300.2 A. X-ray diffraction data collected under cryogenic conditions are complete to 1.85 A resolution. The structure of the enzyme in complex with the intermediate analogue, 5-(6-D-ribitylamino-2,4-dihydroxypyrimidine-5-yl)-1-pentyl-phosphonic acid is solved via molecular replacement using the structure of the Bacillus subtilis enzyme as search model and is refined to a final R-factor of 19.8%

Zhang, X.; Meining, W.; Fischer, M.; Bacher, A.; Ladenstein, R. X-ray structure analysis and crystallographic refinement of lumazine synthase from the hyperthermophile Aquifex aeolicus at 1.6 A resolution: determinants of thermostability revealed from structural comparisons (2001), J. Mol. Biol., 306, 1099-1114.
Organisms: Aquifex aeolicus
Subunits: 60-mer (the spherical protein consists of 60 identical subunits with strict icosahedral 532 symmetry)
Thermal stability: 120 °C (melting temperature: 119.9°C)
Crystal structure: crystallized at room temperature by sitting-drop vapor-diffusion method, the protein is crystallized in the cubic space group I23 with the cell dimensions a = b = c = 180.8 A, diffraction data are collected to 1.6 A resolution
Cloning: expression in Escherichia coli

Gerhardt, S.; Haase, I.; Steinbacher, S.; Kaiser, J.T.; Cushman, M.; Bacher, A.; Huber, R.; Fischer, M. The structural basis of riboflavin binding to Schizosaccharomyces pombe 6,7-dimethyl-8-ribityllumazine synthase (2002), J. Mol. Biol., 318, 1317-1329.
Organisms: Schizosaccharomyces pombe
Inhibitors (-): 5-nitro-6-(D-ribitylamino)-2,4(1H,3H)-pyrimidinedione; 6-carboxyethyl-7-oxo-8-ribityllumazine
Variants: L119F (weakly binds to riboflavin); W27G (does not bind riboflavin); W63Y (does not bind riboflavin); W63Y/L119F (does not bind riboflavin)
Subunits: pentamer
Crystal structure: sitting drop vapour diffusion method, the enzyme is crystallised either in complex with bound riboflavin (RIBO) or in complex with the substrate analogue 5-nitro-6-(D-ribitylamino)-2,4(1H,3H)-pyrimidinedione (NRAP) or the product analogue 6-carboxyethyl-7-oxo-8-ribityllumazine (CEOL). The mutant proteins W27G, W63Y and W63Y/L119F, which do not bind riboflavin, and the mutant L119F, which only weakly binds to riboflavin, are also analysed. Diffraction data are collected to resolutions of 2.4 A (RIBO), 2.4 A (NRAP), 2.6 A (CEOL), 2.0 A (W27G), 3.1 A (W63Y and L119F) and 2.7 A (W63Y/L119F), respectively. All crystals belong to space group C222(1) with one pentamer in the asymmetric unit corresponding to the solution state of the protein

Fischer, M.; Haase, I.; Kis, K.; Meining, W.; Ladenstein, R.; Cushman, M.; Schramek, N.; Huber, R.; Bacher, A. Enzyme catalysis via control of activation entropy: site-directed mutagenesis of 6,7-dimethyl-8-ribityllumazine synthase (2003), J. Mol. Biol., 326, 783-793.
Organisms: Bacillus subtilis
Substrates and products: 5-amino-6-(1-D-ribitylamino)pyrimidine-2,4(1H,3H)-dione + (3R)-3,4-dihydroxy-2-butanone 4-phosphate -> 6,7-dimethyl-8-(1-D-ribityl)lumazine + 2 H2O + phosphate; 5-amino-6-(1-D-ribitylamino)pyrimidine-2,4(1H,3H)-dione + (S)-2-hydroxy-3-oxobutyl dihydrogen phosphate -> 6,7-dimethyl-8-(1-D-ribityl)lumazine + phosphate + 2 H2O (the rate enhancement by the enzyme is predominantly achieved by establishing a favourable topological relation of the two substrates, whereas acid/base catalysis may play a secondary role)
KM: 0.0041 mM for 5-amino-6-ribitylamino-2,4(1H,3H)-pyrimidinedione (pH 7.0, 37°C, mutant enzyme T80V); 0.0042 mM for 5-amino-6-ribitylamino-2,4(1H,3H)-pyrimidinedione (pH 7.0, 37°C, mutant enzyme A56S); 0.00612 mM for 5-amino-6-ribitylamino-2,4(1H,3H)-pyrimidinedione (pH 7.0, 37°C, mutant enzyme F22W); 0.00857 mM for 5-amino-6-ribitylamino-2,4(1H,3H)-pyrimidinedione (pH 7.0, 37°C, wild-type enzyme); 0.01 mM for 5-amino-6-ribitylamino-2,4(1H,3H)-pyrimidinedione (pH 7.0, 37°C, mutant enzyme D138A); 0.0107 mM for 5-amino-6-ribitylamino-2,4(1H,3H)-pyrimidinedione (pH 7.0, 37°C, mutant enzyme F22V); 0.011 mM for 5-amino-6-ribitylamino-2,4(1H,3H)-pyrimidinedione (pH 7.0, 37°C, mutant enzyme S142L); 0.0115 mM for 5-amino-6-ribitylamino-2,4(1H,3H)-pyrimidinedione (pH 7.0, 37°C, mutant enzyme K135A); 0.0119 mM for 5-amino-6-ribitylamino-2,4(1H,3H)-pyrimidinedione (pH 7.0, 37°C, mutant enzyme N23S); 0.0138 mM for 5-amino-6-ribitylamino-2,4(1H,3H)-pyrimidinedione (pH 7.0, 37°C, mutant enzyme K131R); 0.0345 mM for 5-amino-6-ribitylamino-2,4(1H,3H)-pyrimidinedione (pH 7.0, 37°C, mutant enzyme F57S); 0.0355 mM for 5-amino-6-ribitylamino-2,4(1H,3H)-pyrimidinedione (pH 7.0, 37°C, mutant enzyme K131N); 0.042 mM for L-3,4-dihydroxybutan-2-one 4-phosphate (pH 7.0, 37°C, mutant enzyme H88K); 0.042 mM for L-3,4-dihydroxybutan-2-one 4-phosphate (pH 7.0, 37°C, mutant enzyme T80V); 0.05 mM for L-3,4-dihydroxybutan-2-one 4-phosphate (pH 7.0, 37°C, mutant enzyme K131R); 0.0546 mM for L-3,4-dihydroxybutan-2-one 4-phosphate (pH 7.0, 37°C, wild-type enzyme); 0.056 mM for 5-amino-6-ribitylamino-2,4(1H,3H)-pyrimidinedione (pH 7.0, 37°C, mutant enzyme H88K); 0.0581 mM for L-3,4-dihydroxybutan-2-one 4-phosphate (pH 7.0, 37°C, mutant enzyme N23S); 0.0598 mM for L-3,4-dihydroxybutan-2-one 4-phosphate (pH 7.0, 37°C, mutant enzyme F22W); 0.06 mM for L-3,4-dihydroxybutan-2-one 4-phosphate (pH 7.0, 37°C, mutant enzyme H88A); 0.0636 mM for L-3,4-dihydroxybutan-2-one 4-phosphate (pH 7.0, 37°C, mutant enzyme D138A); 0.0665 mM for L-3,4-dihydroxybutan-2-one 4-phosphate (pH 7.0, 37°C, mutant enzyme F113S); 0.0702 mM for L-3,4-dihydroxybutan-2-one 4-phosphate (pH 7.0, 37°C, mutant enzyme A56S); 0.08 mM for L-3,4-dihydroxybutan-2-one 4-phosphate (pH 7.0, 37°C, mutant enzyme F57S); 0.0849 mM for 5-amino-6-ribitylamino-2,4(1H,3H)-pyrimidinedione (pH 7.0, 37°C, mutant enzyme R127H); 0.0905 mM for L-3,4-dihydroxybutan-2-one 4-phosphate (pH 7.0, 37°C, mutant enzyme S142L); 0.124 mM for L-3,4-dihydroxybutan-2-one 4-phosphate (pH 7.0, 37°C, mutant enzyme F22V); 0.137 mM for L-3,4-dihydroxybutan-2-one 4-phosphate (pH 7.0, 37°C, mutant enzyme F22S); 0.14 mM for 5-amino-6-ribitylamino-2,4(1H,3H)-pyrimidinedione (pH 7.0, 37°C, mutant enzyme F22S); 0.146 mM for L-3,4-dihydroxybutan-2-one 4-phosphate (pH 7.0, 37°C, mutant enzyme E58Q); 0.147 mM for 5-amino-6-ribitylamino-2,4(1H,3H)-pyrimidinedione (pH 7.0, 37°C, mutant enzyme H88A); 0.167 mM for L-3,4-dihydroxybutan-2-one 4-phosphate (pH 7.0, 37°C, mutant enzyme K135A); 0.173 mM for 5-amino-6-ribitylamino-2,4(1H,3H)-pyrimidinedione (pH 7.0, 37°C, mutant enzyme E58Q); 0.278 mM for 5-amino-6-ribitylamino-2,4(1H,3H)-pyrimidinedione (pH 7.0, 37°C, mutant enzyme F113S); 0.283 mM for L-3,4-dihydroxybutan-2-one 4-phosphate (pH 7.0, 37°C, mutant enzyme K131N); 0.675 mM for L-3,4-dihydroxybutan-2-one 4-phosphate (pH 7.0, 37°C, mutant enzyme F22D); 0.72 mM for 5-amino-6-ribitylamino-2,4(1H,3H)-pyrimidinedione (pH 7.0, 37°C, mutant enzyme F22D); 3.14 mM for L-3,4-dihydroxybutan-2-one 4-phosphate (pH 7.0, 37°C, mutant enzyme R127H)
kcat: 0.0022 s-1 for 5-amino-6-ribitylamino-2,4(1H,3H)-pyrimidinedione (pH 7.0, 37°C, mutant enzyme H88K); 0.0022 s-1 for L-3,4-dihydroxybutan-2-one 4-phosphate (pH 7.0, 37°C, mutant enzyme H88K); 0.0038 s-1 for 5-amino-6-ribitylamino-2,4(1H,3H)-pyrimidinedione (pH 7.0, 37°C, mutant enzyme F113S); 0.0038 s-1 for L-3,4-dihydroxybutan-2-one 4-phosphate (pH 7.0, 37°C, mutant enzyme F113S); 0.0054 s-1 for 5-amino-6-ribitylamino-2,4(1H,3H)-pyrimidinedione (pH 7.0, 37°C, mutant enzyme K131N); 0.0054 s-1 for L-3,4-dihydroxybutan-2-one 4-phosphate (pH 7.0, 37°C, mutant enzyme K131N); 0.0067 s-1 for 5-amino-6-ribitylamino-2,4(1H,3H)-pyrimidinedione (pH 7.0, 37°C, mutant enzyme H88A); 0.0067 s-1 for L-3,4-dihydroxybutan-2-one 4-phosphate (pH 7.0, 37°C, mutant enzyme H88A); 0.0081 s-1 for 5-amino-6-ribitylamino-2,4(1H,3H)-pyrimidinedione (pH 7.0, 37°C, mutant enzyme F22D); 0.0081 s-1 for L-3,4-dihydroxybutan-2-one 4-phosphate (pH 7.0, 37°C, mutant enzyme F22D); 0.0122 s-1 for 5-amino-6-ribitylamino-2,4(1H,3H)-pyrimidinedione (pH 7.0, 37°C, mutant enzyme K135A); 0.0122 s-1 for L-3,4-dihydroxybutan-2-one 4-phosphate (pH 7.0, 37°C, mutant enzyme K135A); 0.0122 s-1 for 5-amino-6-ribitylamino-2,4(1H,3H)-pyrimidinedione (pH 7.0, 37°C, mutant enzyme N23S); 0.0122 s-1 for L-3,4-dihydroxybutan-2-one 4-phosphate (pH 7.0, 37°C, mutant enzyme N23S); 0.0147 s-1 for 5-amino-6-ribitylamino-2,4(1H,3H)-pyrimidinedione (pH 7.0, 37°C, mutant enzyme F22V); 0.0147 s-1 for L-3,4-dihydroxybutan-2-one 4-phosphate (pH 7.0, 37°C, mutant enzyme F22V); 0.0166 s-1 for 5-amino-6-ribitylamino-2,4(1H,3H)-pyrimidinedione (pH 7.0, 37°C, mutant enzyme K131R); 0.0166 s-1 for L-3,4-dihydroxybutan-2-one 4-phosphate (pH 7.0, 37°C, mutant enzyme K131R); 0.0244 s-1 for 5-amino-6-ribitylamino-2,4(1H,3H)-pyrimidinedione (pH 7.0, 37°C, mutant enzyme F22W); 0.0244 s-1 for L-3,4-dihydroxybutan-2-one 4-phosphate (pH 7.0, 37°C, mutant enzyme F22W); 0.0244 s-1 for 5-amino-6-ribitylamino-2,4(1H,3H)-pyrimidinedione (pH 7.0, 37°C, mutant enzyme F57S); 0.0244 s-1 for L-3,4-dihydroxybutan-2-one 4-phosphate (pH 7.0, 37°C, mutant enzyme F57S); 0.0263 s-1 for 5-amino-6-ribitylamino-2,4(1H,3H)-pyrimidinedione (pH 7.0, 37°C, mutant enzyme F22S); 0.0263 s-1 for L-3,4-dihydroxybutan-2-one 4-phosphate (pH 7.0, 37°C, mutant enzyme F22S); 0.0307 s-1 for 5-amino-6-ribitylamino-2,4(1H,3H)-pyrimidinedione (pH 7.0, 37°C, mutant enzyme T80V); 0.0307 s-1 for L-3,4-dihydroxybutan-2-one 4-phosphate (pH 7.0, 37°C, mutant enzyme T80V); 0.0347 s-1 for 5-amino-6-ribitylamino-2,4(1H,3H)-pyrimidinedione (pH 7.0, 37°C, mutant enzyme S142L); 0.0347 s-1 for L-3,4-dihydroxybutan-2-one 4-phosphate (pH 7.0, 37°C, mutant enzyme S142L); 0.0389 s-1 for 5-amino-6-ribitylamino-2,4(1H,3H)-pyrimidinedione (pH 7.0, 37°C, mutant enzyme R127H); 0.0389 s-1 for L-3,4-dihydroxybutan-2-one 4-phosphate (pH 7.0, 37°C, mutant enzyme R127H); 0.0391 s-1 for 5-amino-6-ribitylamino-2,4(1H,3H)-pyrimidinedione (pH 7.0, 37°C, mutant enzyme E58Q); 0.0391 s-1 for L-3,4-dihydroxybutan-2-one 4-phosphate (pH 7.0, 37°C, mutant enzyme E58Q); 0.0453 s-1 for 5-amino-6-ribitylamino-2,4(1H,3H)-pyrimidinedione (pH 7.0, 37°C, mutant enzyme A56S); 0.0453 s-1 for L-3,4-dihydroxybutan-2-one 4-phosphate (pH 7.0, 37°C, mutant enzyme A56S); 0.051 s-1 for 5-amino-6-ribitylamino-2,4(1H,3H)-pyrimidinedione (pH 7.0, 37°C, mutant enzyme D138A); 0.051 s-1 for L-3,4-dihydroxybutan-2-one 4-phosphate (pH 7.0, 37°C, mutant enzyme D138A); 0.0557 s-1 for 5-amino-6-ribitylamino-2,4(1H,3H)-pyrimidinedione (pH 7.0, 37°C, wild-type enzyme); 0.0557 s-1 for L-3,4-dihydroxybutan-2-one 4-phosphate (pH 7.0, 37°C, wild-type enzyme)
Variants: A56S (kcat is 81.3% of wild-type value); D138A (kcat is 91.5% of wild-type value); E58Q (kcat is 70.2% of wild-type value); F113S (kcat is 6.8% of wild-type value); F22D (kcat is 14.5% of wild-type value); F22S (kcat is 47.2% of wild-type value); F22V (kcat is 26.4% of wild-type value); F22W (kcat is 43.8% of wild-type value); F57S (kcat is 43.8% of wild-type value); H88A (kcat is 12% of wild-type value); H88K (kcat is 39.5% of wild-type value); K131N (kcat is 9.7% of wild-type value); K131R (kcat is 29.8% of wild-type value); K135A (kcat is 21.9% of wild-type value); N23S (kcat is 21.9% of wild-type value); R127H (kcat is 69.7% of wild-type value); S142L (kcat is 62.3% of wild-type value); T80V (kcat is 55.1% of wild-type value)
pH optimum: 7 (assay at)
Temperature optimum: 37 °C (assay at)
Names used: RibH

Zhang, X.; Meining, W.; Cushman, M.; Haase, I.; Fischer, M.; Bacher, A.; Ladenstein, R. A structure-based model of the reaction catalyzed by lumazine synthase from Aquifex aeolicus (2003), J. Mol. Biol., 328, 167-182.
Organisms: Aquifex aeolicus
Inhibitors (-): 3-(7-hydroxy-8-ribityllumazine-6-yl)propionic acid; 5-(6-D-ribitylamino-2,4(1H,3H)pyrimidinedione-5-yl)-1-pentyl-phosphonic acid; 5-nitroso-6-ribityl-amino-2,4(1H,3H)pyrimidinedione; 6,7-dioxo-5H-8-ribitylaminolumazine
Crystal structure: sitting-drop vapor diffusion method, crystal structures of the enzyme from the hyperthermophilic bacterium Aquifex aeolicus in complex with different inhibitor compounds. The structures are refined at resolutions of 1.72 A (enzyme-7-dioxo-5H-8-ribitylaminolumazine complex), 1.85 A (enzyme-3-(7-hydroxy-8-ribityllumazine-6-yl)propionic acid complex), 2.05 A (enzyme-5-nitroso-6-ribityl-amino-2,4(1H,3H)pyrimidinedione complex) and 2.2 A (enzyme-5-(6-D-ribitylamino-2,4(1H,3H)pyrimidinedione-5-yl)-1-pentyl-phosphonic acid complex), respectively. Structural comparisons of the native enzyme and the inhibitor complexes as well as the kinetic data of single site mutants of lumazine synthase from Bacillus subtilis show that several highly conserved residues at the active site, namely Phe22, His88, Arg127, Lys135 and Glu138 are most likely involved in catalysis. A structural model of the catalytic process, which illustrates binding of substrates, enantiomer specificity, proton abstraction/donation, phosphate elimination, formation of the Schiff base and cyclization is proposed